# Leukokeratosis, Hereditary Mucosal
Organism: Homo sapiens
Source: DisGeNet, disease

Members (2):
1. KRT13, KRT4